Drug: Sulamserod hydrochloride (USAN)
KEGG drug D05941

## Properties
- Formula: C19H28ClN3O5S. HCl
- Exact mass: 481.1205
- Mol weight: 482.42

## Efficacy
- Prokinetic, Serotonin receptor antagonist

## Targets
- HTR4

## Pathways of the targets
- Neuroactive ligand-receptor interaction (hsa04080)
- Serotonergic synapse (hsa04726)

## Class
- Gastrointestinal agent
- DG01559  5-HT4-receptor antagonist

## Classification
- Drug groups > Gastrointestinal agent > DG01559  5-HT4-receptor antagonist
- Target-based classification of drugs > G Protein-coupled receptors > Rhodopsin family > Serotonin > HTR4

## Comment
- Treatment of urge incontinence, Atrial fibrillations

## Cross-references
- CAS: 184159-40-8
- PubChem: 47207599
- LigandBox: D05941
